MIBiG BGC0000188: saxitoxin, neosaxitoxin, decarbamoylsaxitoxin, gonyautoxin 3 and 1 more

Organism: Cylindrospermopsis raciborskii T3 (NCBI taxon 398006)
Biosynthetic class: other ('Alkaloid')
Locus: DQ787200.1
Annotation: completeness complete, quality questionable.

Compounds
saxitoxin: C10H17N7O4, 299.1342 Da; SMILES C1CN2C(=N[C@H]([C@H]3[C@]2(C1(O)O)N=C(N3)N)COC(=O)N)N; bioactivity: neurotoxic; database ids pubchem:37165, chebi:34970, chembl:CHEMBL501134, chemspider:34106
neosaxitoxin: C10H17N7O5, 315.1291 Da; SMILES C1CN2C(=N)N([C@H]([C@H]3[C@]2(C1(O)O)N=C(N3)N)COC(=O)N)O; bioactivity: neurotoxic; database ids pubchem:104753, chemspider:19975931
decarbamoylsaxitoxin: C9H16N6O3, 256.1284 Da; SMILES C1CN2C(=N[C@H]([C@H]3[C@]2(C1(O)O)N=C(N3)N)CO)N; bioactivity: neurotoxic; database ids pubchem:24941628, chemspider:94709
gonyautoxin 3: bioactivity: neurotoxic; database ids chemspider:2342141
gonyautoxin 2: C10H17N7O8S, 395.0859 Da; SMILES C1[C@H](C([C@@]23N1C(=N[C@H]([C@@H]2NC(=N3)N)COC(=O)N)N)(O)O)OS(=O)(=O)O; bioactivity: neurotoxic; database ids pubchem:11593018, chebi:80769

Genes, in cluster order
ABI75088.1 (439 aa, + strand): alr5035-like protein
sxtD (ABI75089.1; 252 aa, + strand): sterole desaturase. role: scaffold biosynthesis
ABI75090.1 (131 aa, - strand): InsB-like protein
ABI75091.1 (119 aa, - strand): InsA-like protein
sxtC (ABI75092.1; 117 aa, - strand): Unknown
sxtB (ABI75093.1; 318 aa, - strand): cytidine deaminase. role: scaffold biosynthesis
sxtA (ABI75094.1; 1245 aa, - strand): polyketide synthase-related protein. role: scaffold biosynthesis; domain order GNAT - PKS_PP - Aminotran_1_2
sxtE (ABI75095.1; 128 aa, + strand): chaperone-like protein
sxtF (ABI75096.1; 471 aa, + strand): sodium-driven multidrug and toxic compound extrusion protein. role: transport
sxtG (ABI75097.1; 377 aa, + strand): amidinotransferase. role: scaffold biosynthesis; domains pgm_amidino
sxtH (ABI75098.1; 334 aa, + strand): phenylpropionate dioxygenase. role: scaffold biosynthesis
sxtI (ABI75099.1; 612 aa, + strand): NodU/CmcH-related carbamoyltransferase. role: scaffold biosynthesis; domains Carbam_trans_N
sxtJ (ABI75100.1; 147 aa, + strand): hypothetical protein
sxtK (ABI75101.1; 54 aa, + strand): hypothetical protein
sxtL (ABI75102.1; 432 aa, + strand): GDSL-lipase
sxtM (ABI75103.1; 482 aa, + strand): sodium-driven multidrug and toxic compound extrusion protein. role: transport
sxtN (ABI75104.1; 276 aa, + strand): sulfotransferase. role: tailoring
sxtX (ABI75105.1; 257 aa, - strand): cephalosporin hydroxylase. role: tailoring
sxtW (ABI75106.1; 108 aa, - strand): ferredoxin. role: scaffold biosynthesis
sxtV (ABI75107.1; 550 aa, - strand): FAD-dependent succinate dehydrogenase/fumarate reductase. role: scaffold biosynthesis
sxtU (ABI75108.1; 249 aa, - strand): short-chain alcohol dehydrogenase. role: scaffold biosynthesis; domain order PKS_KR
sxtT (ABI75109.1; 334 aa, - strand): phenylpropionate dioxygenase. role: scaffold biosynthesis
sxtS (ABI75110.1; 241 aa, - strand): phytanoyl-CoA dioxygenase. role: scaffold biosynthesis; domains PhyH
orf24 (ABI75111.1; 191 aa, - strand): cyanophage S-PM2 protein CAF34141-like protein
sxtR (ABI75112.1; 258 aa, - strand): acyl-CoA N-acyltransferase
sxtQ (ABI75113.1; 258 aa, - strand): hypothetical protein
sxtP (ABI75114.1; 408 aa, - strand): putative saxitoxin-binding protein
sxtO (ABI75115.1; 200 aa, - strand): adenylylsulfate kinase. role: activation / processing
ABI75116.1 (449 aa, - strand): transposase
sxtY (ABI75117.1; 221 aa, - strand): phosphate uptake regulator. role: regulation
sxtZ (ABI75118.1; 450 aa, - strand): histidine kinase. role: regulation
OmpR (ABI75119.1; 272 aa, - strand): transcriptional regulator OmpR family. role: regulation
ABI75120.1 (257 aa, - strand): HisA-related protein
ABI75121.1 (131 aa, + strand): unknown

References: PMID 18487408, PMID 20692275